TFF3: innate immunity interactions
Curated in InnateDB. Organism: Homo sapiens.

SP1 physically associates with TFF3 gene (physical association; TFF3 DNA). chromatin immunoprecipitation assay, epithelial cell, colonic cell line, PMID 24743382